Organism: Meyerozyma guilliermondii (strain ATCC 6260 / CBS 566 / DSM 6381 / JCM 1539 / NBRC 10279 / NRRL Y-324) (Yeast) (Candida guilliermondii)

Sub-pathway: AMP from IMP
Step 1 of 2: Adenylosuccinate synthetase, gene PGUG_03145, UniProt A5DIP4, EC 6.3.4.4
  IMP + L-aspartate + GTP = N(6)-(1,2-dicarboxyethyl)-AMP + GDP + phosphate + 2 H(+) [RHEA:15753]
  Cofactors: Mg(2+)
  Location: Cytoplasm
  Function: Plays an important role in the de novo pathway and in the salvage pathway of purine nucleotide biosynthesis. Catalyzes the first committed step in the biosynthesis of AMP from IMP (By similarity).
  Evidence for the pathway: by sequence model

Pathway: AMP biosynthesis via de novo pathway (purine metabolism) in Meyerozyma guilliermondii (strain ATCC 6260 / CBS 566 / DSM 6381 / JCM 1539 / NBRC 10279 / NRRL Y-324) (Yeast) (Candida guilliermondii).
